Regulon: Thr_leader regulon
Species: Shewanella halifaxensis HAW-EB4
Database: RegPrecise 3
Biological process: Threonine biosynthesis
Regulator family: RF00506
Regulog: Thr_leader - Shewanellaceae
Regulator type: RNA regulatory element
Size: 3 genes in 1 operons
Method: comparative genomics reconstruction; positions are relative to the first gene's start codon

Regulated operons:
- thrA-thrB-thrC. Element: CGTTTTAATGAACAC... at -153 (score 54.4). Genes: thrA (Shal_1114): Aspartokinase (EC 2.7.2.4) / Homoserine dehydrogenase (EC 1.1.1.3); thrB (Shal_1115): Homoserine kinase (EC 2.7.1.39); thrC (Shal_1116): Threonine synthase (EC 4.2.3.1).
